# The Leaf Senescence Related (LSR) Family (TC 9.B.463)

Transporter Classification Database family. Class 9: Incompletely Characterized Transport Systems; subclass 9.B: Putative transport proteins. 2 transport systems.

9.B.463.1.1  Leaf senescence-related 1, LSR1, of 163 aas and 0 TMSs (Feng et al. 2022).
Example: LSR1 of Arabidopsis thaliana [Senescence is the final stage in the life history of a leaf, whereby plants relocate nutrients from leaves to other developing organs. An understanding of the network-based molecular mechanism that incorporates various environmental signals and leaf age, and involves a complex process with the coordinated actions of multiple pathways. Feng et al. 2022 identified a novel participant, named LSR1 (Leaf Senescence Related 1), that involved in the regulation of leaf senescence. A Loss-of-function lsr1-1 mutant showed delayed leaf senescence whereas the overexpression of LSR1 accelerated senescence. LSR1 encodes a lipid transfer protein, which is located in chloroplast and the intercellular space. LSR1 may be involved in the regulation of leaf senescence by transporting lipids in plants (eng et al. 2022).]
Substrates: lipid
Protein: OAP10318.1 - LSR1 - Arabidopsis thaliana

9.B.463.1.2  EARLY RESPONSIVE TO DEHYDRATION 15-like protein, ERD15, of 155 aas and probably 0 TMSs (Feng et al. 2022).
Example: ERD15 of Pyrus ussuriensis x Pyrus communis
Protein: KAB2631198.1 - protein EARLY RESPONSIVE TO DEHYDRATION 15-like - Pyrus ussuriensis x Pyrus communis